EC 4.1.2.21: 2-dehydro-3-deoxy-6-phosphogalactonate aldolase

Other names: 2-dehydro-3-deoxy-D-galactonate-6-phosphate D-glyceraldehyde-3-phosphate-lyase; 2-dehydro-3-deoxyphosphogalactonate aldolase; 2-oxo-3-deoxygalactonate 6-phosphate aldolase; 6-phospho-2-dehydro-3-deoxygalactonate aldolase; 6-phospho-2-keto-3-deoxygalactonate aldolase
Class: Lyases (EC 4.-.-.-) > Carbon-carbon lyases (EC 4.1.-.-) > Aldehyde-lyases (EC 4.1.2.-)
Reaction catalysed:
- 2-dehydro-3-deoxy-6-phospho-D-galactonate = D-glyceraldehyde 3-phosphate + pyruvate
Rhea reactions: 2-dehydro-3-deoxy-6-phospho-D-galactonate = D-glyceraldehyde 3-phosphate + pyruvate (RHEA:24464)
Comments:
- The enzyme catalyzes the last reaction in a D-galactose degradation pathway. cf. EC 4.1.2.55.
Pathways recorded on its proteins:
- Carbohydrate acid metabolism; D-galactonate degradation; D-glyceraldehyde 3-phosphate and pyruvate from D-galactonate (2)
- Carbohydrate acid metabolism; 2-dehydro-3-deoxy-D-gluconate degradation; D-glyceraldehyde 3-phosphate and pyruvate from 2-dehydro-3-deoxy-D-gluconate (1)

Swiss-Prot proteins (3 in 3 organisms):
- Escherichia coli (strain K12): dgoA (Q6BF16)
- Picrophilus torridus (strain ATCC 700027 / DSM 9790 / JCM 10055 / NBRC 100828 / KAW 2/3): PTO1279 (Q6KZI8)
- Rhizobium meliloti (strain 1021) (Ensifer meliloti) (Sinorhizobium meliloti): dgoA (Q92RN8)
